Reaction: aldehydo-D-glucose + 6-(2,4-dihydroxy-6-methylphenyl)-4-hydroxypyran-2-one = aloenin
Not balanced or not checked.
Compounds:
- aldehydo-D-glucose (MNXM1364062; chebi:42758), C6H12O6, charge 0, SMILES O=C[C@H](O)[C@@H](O)[C@H](O)[C@H](O)CO
- 6-(2,4-dihydroxy-6-methylphenyl)-4-hydroxypyran-2-one (MNXM8717; metacycM:CPD-11553), C12H9O5, charge -1, SMILES CC1=CC(O)=CC(O)=C1C1=CC([O-])=CC(=O)O1
- aloenin (MNXM15834; chebi:176869), C19H22O10, charge 0, SMILES COC1=CC(=O)OC(C2=C(C)C=C(O)C=C2O[C@@H]2O[C@H](CO)[C@@H](O)[C@H](O)[C@H]2O)=C1

The same reaction in each source database:
- ModelSEED: hexaketide pyrone + D-Glucose = aloenin

Names: RXN-10729.c

Source identifiers: ModelSEED rxn21084
MetaNetX MNXR175817
